Pathway figure: Signal transduction pathway regulating stomatal development
Paper: The multifaceted roles of PP2C phosphatases in plant growth, signaling, and responses to abiotic and biotic stresses. Hossein Ghanizadeh, et al. Plant Commun. 2025 Sep 08;6(9). PMC12447435, F3
Candidate Homo sapiens genes, from OCR of the figure and alias matching: BAK1, ICE1

Caption: Schematic representation of the signal transduction pathway regulating stomatal development.Stomatal development follows a defined sequence of stages. A protodermal cell differentiates into a meristemoid mother cell (MMC), which undergoes asymmetric division to produce a meristemoid (M) and a stomatal lineage ground cell (SLGC). The meristemoid may divide further before transitioning into a guard mother cell (GMC), which divides symmetrically to form two guard cells (GCs) that comprise the stomatal pore. This process is regulated by a signaling cascade initiated by EPIDERMAL PATTERNING FACTORS (EPF1, EPF2, and EPFL9), which interact with ERECTA-family receptor kinases (ERECTA), the co-receptor SERK/BAK1, and the leucine-rich repeat receptor-like protein TOO MANY MOUTHS (TMM). These receptors activate a MAPK cascade involving YODA (YDA), MAPK kinases (MKK4/5 or MKK7/9), and MAPKs (MPK3/6), which differentially regulate three basic-helix-loop-helix (bHLH) transcription factors: SPEECHLESS (SPCH), MUTE, and FAMA. SPCH, in complex with SCREAM (SCRM)/SCRM2, promotes MMC formation and asymmetric divisions. MUTE, also functioning with SCRM/2, drives meristemoid differentiation into GMCs. FAMA, with SCRM/2, governs the final differentiation of guard cells. The MAPK cascade negatively regulates SPCH and MUTE to control stomatal entry and progression. AP2C3 acts as a negative regulator of MAPK signaling, likely by dephosphorylating MPK3/6, and is proposed to play a key role during the early MMC-to-meristemoid transition. AP2C3 also influences cytoskeletal dynamics, affecting spindle orientation through microtubule-associated proteins, thereby linking cell division mechanics with stomatal patterning. MPK1 may further modulate MUTE activity. Sharp arrows and blunt arrows indicate promotive and inhibitory effects, respectively. Created with www.Biorender.com
